MGR3 (SGD:S000004721)
Organism: Saccharomyces cerevisiae S288C
Type: Gene Ontology causal activity model

Annotated activities:
- MGR3 has misfolded protein binding [direct assay: PMID 18843051]
- MGR3 acts in mitochondrial protein quality control [mutant phenotype: PMID 18843051]
Other statements:
- MGR3 (located in mitochondrial inner membrane) [direct assay: PMID 18843051]
- MGR3 (located in mitochondrion) [high throughput direct assay: PMID 16823961]
- MGR3 (part of i-AAA complex) [direct assay: PMID 18843051]